# References for The Golgi SNAP Receptor Complex, Member 1 (GOSR1) Family (TC 8.A.216)

Dederer, V. and M.K. Lemberg. (2021). Transmembrane dislocases: a second chance for protein targeting. Trends Cell Biol. 31: 898-911.
Gillingham, A.K., A.C. Pfeifer, and S. Munro. (2002). CASP, the alternatively spliced product of the gene encoding the CCAAT-displacement protein transcription factor, is a Golgi membrane protein related to giantin. Mol. Biol. Cell 13: 3761-3774.
Lee, H.O., Y.J. Byun, K.O. Cho, S.Y. Kim, S.B. Lee, H.S. Kim, O.J. Kwon, and S.W. Jeong. (2011). GS28 Protects Neuron.al Cell Death Induced by Hydrogen Peroxide under Glutathione-Depleted Condition. Korean J. Physiol. Pharmacol 15: 149-156.
Siniossoglou, S. and H.R. Pelham. (2001). An effector of Ypt6p binds the SNARE Tlg1p and mediates selective fusion of vesicles with late Golgi membranes. EMBO. J. 20: 5991-5998.